Kinetic measurements of one enzymatic reaction
Lactobacillus reuteri: cob(I)yrinic acid a,c-diamide adenosyltransferase (EC 2.5.1.17), cobA (Q50EJ2). Source: Structural and functional analyses of the human-type corrinoid adenosyltransferase (PduO) from Lactobacillus reuteri (PMID 17988155).
  forward direction; recombinant; pH 8, 37 °C; Km(CTP) 0.022 ± 0.002 M, kcat/Km(CTP) 0.38 ± 0.04 M^-1 s^-1, concentration(CTP) 1e-06 to 0.001 M, concentration(Cob(I)alamin) 1e-07 to 1e-05 M, kcat 0.0086 ± 0.0004 s^-1

Reaction: CTP + Cob(I)alamin <-> Triphosphate + Cytidinylcobalamin (SABIO-RK)